Pathway figure: Targeting Oncoproteins for Degradation by Small Molecule-Based Proteolysis-Targeting Chimeras (PROTACs) in Sex Hormone-Dependent Cancers
Paper: Targeting Oncoproteins for Degradation by Small Molecule-Based Proteolysis-Targeting Chimeras (PROTACs) in Sex Hormone-Dependent Cancers. Li Liu, et al. Front Endocrinol (Lausanne). 2022;13:839857. PMC8971670, F5
Possible Homo sapiens genes, matched automatically to the figure's text: AR, TMPRSS2, FKBP5

Caption: The mechanisms involved in AR signal pathway and PROTACs targeting AR. (A) Dihydrotestosterone (DHT) binds to inactivated AR, and cause the dissociation of heat shock protein (HSP) from AR-HSP complex. DHT-bound AR translocate to the nucleus after suffer phosphorylation and dimerization, then interacts with the androgen response element (ARE) and control target gene transcription. (B) PROTAC AR degraders can induce proteasome-mediated degradation of AR protein, and effectively suppress the mRNA levels of AR-regulated genes, which resulted in cellular proliferation inhibition, induction of cell apoptosis, and antitumor activity in xenograft model.
